MNXR120774: reaction in the MetaNetX namespace

Reaction: a phthiodiolone + NADP(+) = a phthiodiolenone + H(+) + NADPH
Mass and charge balanced.
Compounds:
- a phthiodiolone (MNXM163724; metacycM:Phthiodiolones), C26H50O3*2, charge 0, SMILES [*]CCCCCCCCCCCCCCC[C@@H](O)C[C@H](O)CCCC[C@H](C)C(=O)C[*]
- NADP(+) (MNXM5; chebi:58349), C21H25N7O17P3, charge -3, SMILES NC(=O)C1=CC=C[N+]([C@@H]2O[C@H](COP(=O)([O-])OP(=O)([O-])OC[C@H]3O[C@@H](N4C=NC5=C4N=CN=C5N)[C@H](OP(=O)([O-])[O-])[C@@H]3O)[C@@H](O)[C@H]2O)=C1
- a phthiodiolenone (MNXM166818; metacycM:Phthiodiolenones), C26H48O3*2, charge 0, SMILES [*]CCCCCCCCCCCCCCCC(O)CC(O)CCC/C=C(\C)C(=O)C[*]
- H(+) (MNXM1; mnx:PROTON), H, charge 1, SMILES [H+]
- NADPH (MNXM738702; chebi:57783), C21H26N7O17P3, charge -4, SMILES NC(=O)C1=CN([C@@H]2O[C@H](COP(=O)([O-])OP(=O)([O-])OC[C@H]3O[C@@H](N4C=NC5=C4N=CN=C5N)[C@H](OP(=O)([O-])[O-])[C@@H]3O)[C@@H](O)[C@H]2O)C=CC1
EC numbers: 1.1.1.M10

The same reaction in each source database:
- MetaCyc RXN-17245: a phthiodiolone + NADP+ <= a phthiodiolenone + NADPH + H+
